Cell Death in Heart Disease
Mechanisms of Cell Death in Heart Disease. Klitos Konstantinidis, et al. Arterioscler Thromb Vasc Biol. ;32(7):10.1161/ATVBAHA.111.224915. PMC3835661, Figure

Apoptosis and necrosis are mediated by death receptor (extrinsic) and mitochondrial (intrinsic) pathways. In the death receptor pathway, a death ligand (e.g. TNF-α) binds its cognate death receptor to trigger assembly of either the DISC (not shown) or complex I. When RIP1 is K63-polyubiquinated by cIAP1/2, complex I signals survival through NF-kB activation (not shown). If (a) death receptor dissociates from complex I, (b) the complex is endocytosed, (c) RIP1 undergoes deubiquitiniation, and (d) a FADD-RIP3 complex is recruited, complex II is formed. This complex signals apoptosis or necrosis depending on procaspase-8 activity. Activation of procaspases-8 leads to cleavage and activation of downstream procaspases that proteolyze cellular proteins to bring about apoptosis. Procaspase-8 also cleaves RIP1 and RIP3, to preclude necrosis. In contrast, with caspase-8 inhibition, RIP1 and RIP3 undergo a series of cross-phosphorylation events that trigger necrosis by a variety of mechanisms (see text). In the mitochondrial pathway, the critical event in apoptosis is permeabilization of the outer mitochondrial membrane (OMM), which results in release of mitochondrial apoptogens (e.g. cytochrome c) to the cytoplasm. Complex interactions among Bcl-2 family members (e.g. Bax and Bak) mediate OMM permeabilization (see text). Once in the cytoplasm, cytochrome c stimulates assembly of the apoptosome, a multiprotein complex in which procaspase-9 is activated. Procaspase-9 goes on to activate downstream procaspases. In contrast, the defining event in necrosis is opening of the mitochondrial permeability transition pore (mPTP) in the inner membrane, which (a) collapses the electrical gradient across the IMM leading to cessation of ATP synthesis and (b) promotes the influx of water into the mitochondrial matrix resulting in severe mitochondrial swelling. Multiple connections exist between these pathways. TNF-α, tumor necrosis factor α, TNFR1, tumor necrosis factor receptor 1, RIP1, receptor interacting protein 1, cIAP1/2, cellular inhibitor of apoptosis 1 and 2, FADD, Fas-associated via death domain, RIP3, receptor interacting protein 3, TRADD, TNF receptor-associated death domain, TRAF2, TNFR-associated factor 2, Cyt c, cytochrome c, Bax, Bcl-2 associated X protein, Bak, Bcl-2 homologous antagonist/killer, Apaf-1, apoptotic protease activating factor-1.

Possible Homo sapiens genes, matched automatically to the figure's text: TRAF2, TRADD, FADD
